MNXR131854: fucosylgalactoside 3-alpha-galactosyltransferase

Reaction: UDP (MNXM1102128) + alpha-D-Galactosyl-1,3-alpha-L-fucosyl-1,2-beta-D-galactosyl-1,3-alpha-N-acetylglycosyl-1-benzyl (MNXM166946) = UDP-alpha-D-galactose (MNXM1104754) + alpha-L-Fucosyl-1,2-beta-D-galactosyl-1,3-alpha-N-acetylglycosyl-1-benzyl (MNXM166966)
Not balanced or not checked.
EC numbers: 2.4.1.37 (fucosylgalactoside 3-alpha-galactosyltransferase)

The same reaction in each source database:
- SABIO-RK 13219: UDP-D-galactose + alpha-L-Fucosyl-1,2-beta-D-galactosyl-1,3-alpha-N-acetylglycosyl-1-benzyl = UDP + alpha-D-Galactosyl-1,3-alpha-L-fucosyl-1,2-beta-D-galactosyl-1,3-alpha-N-acetylglycosyl-1-benzyl
